SLC17A5 (HGNC:10933)
GO-CAM causal activity model. Organism: Homo sapiens.

Activities:
1. D-glucuronate transmembrane transporter activity, enabled by SLC17A5 [mutant phenotype: PMID 10581036]
   occurs in: lysosomal membrane [PMID 10581036]

Gene products: SLC17A5